MNXR201131: reaction in the MetaNetX namespace

Reaction: adenosine 3',5'-bisphosphate + 16alpha,17beta-estriol 16-O-(3-sulfo-beta-D-glucuronate) + H(+) = 16alpha,17beta-estriol 16-O-(beta-D-glucuronate) + 3'-phosphoadenylyl sulfate
Mass and charge balanced.
Compounds:
- adenosine 3',5'-bisphosphate (MNXM1103458; chebi:58343), C10H11N5O10P2, charge -4, SMILES NC1=NC=NC2=C1N=CN2[C@@H]1O[C@H](COP(=O)([O-])[O-])[C@@H](OP(=O)([O-])[O-])[C@H]1O
- 16alpha,17beta-estriol 16-O-(3-sulfo-beta-D-glucuronate) (MNXM1372838; chebi:178098), C24H30O12S, charge -2, SMILES C[C@]12CC[C@@H]3C4=C(C=C(O)C=C4)CC[C@H]3[C@@H]1C[C@@H](O[C@@H]1O[C@H](C(=O)[O-])[C@@H](O)[C@H](OS(=O)(=O)[O-])[C@H]1O)[C@@H]2O
- H(+) (MNXM1; mnx:PROTON), H, charge 1, SMILES [H+]
- 16alpha,17beta-estriol 16-O-(beta-D-glucuronate) (MNXM1103684; chebi:136650), C24H31O9, charge -1, SMILES C[C@]12CC[C@@H]3C4=C(C=C(O)C=C4)CC[C@H]3[C@@H]1C[C@@H](O[C@@H]1O[C@H](C(=O)[O-])[C@@H](O)[C@H](O)[C@H]1O)[C@@H]2O
- 3'-phosphoadenylyl sulfate (MNXM1104555; chebi:58339), C10H11N5O13P2S, charge -4, SMILES NC1=NC=NC2=C1N=CN2[C@@H]1O[C@H](COP(=O)([O-])OS(=O)(=O)[O-])[C@@H](OP(=O)([O-])[O-])[C@H]1O

The same reaction in each source database:
- Rhea 68672: 16alpha,17beta-estriol 16-O-(beta-D-glucuronate) + 3'-phosphoadenylyl sulfate = 16alpha,17beta-estriol 16-O-(3-sulfo-beta-D-glucuronate) + adenosine 3',5'-bisphosphate + H(+)
